Poly [ADP-ribose] polymerase 1 (PARP1, UniProt P09874)

Organism: Homo sapiens
EC: 2.4.2.30

Regulation
Caspase-3 activates (+) Poly [ADP-ribose] polymerase 1
Poly [ADP-ribose] polymerase 1 activates (+) Poly [ADP-ribose] polymerase 1

Function
Involved in the base excision repair (BER) pathway, by catalyzing the poly(ADP-ribosyl)ation of a limited number of acceptor proteins involved in chromatin architecture and in DNA metabolism. This modification follows DNA damages and appears as an obligatory step in a detection/signaling pathway leading to the reparation of DNA strand breaks. Mediates the poly(ADP-ribosyl)ation of APLF and CHFR. Positively regulates the transcription of MTUS1 and negatively regulates the transcription of MTUS2/TIP150. With EEF1A1 and TXK, forms a complex that acts as a T-helper 1 (Th1) cell-specific transcription factor and binds the promoter of IFN-gamma to directly regulate its transcription, and is thus involved importantly in Th1 cytokine production.